TRRAP (transformation/transcription domain-associated protein)
Signalling relations curated in SPIKE. Organism: Homo sapiens.

- Member of: NuA4 (complex); PCAF (complex); TFTC (complex); STAGA (complex); PIKKs (family)
- Upstream: RPL11 inhibits (-) the regulation of MYC by TRRAP, acting on TRRAP [Dai 2010, PMID 20194507]
- Upstream: HMGN1 activates (+) the regulation of H3 by PCAF, acting on TRRAP [Lim 2005, PMID 16096646]
- Downstream: TRRAP activates (+) MYC by physical interaction [Dai 2010, PMID 20194507]
- Interacts with: TAF10 (Y2H) [PMID 17145710]; ATXN7 (Y2H) [PMID 15115762, 17145710]; MRGBP (Y2H) [PMID 17145710]; BRCA1 (Y2H) [PMID 16260778, 17145710]; E2F1 (Y2H) [PMID 11418595, 17145710]; EP400 (Y2H) [PMID 17145710]; E2F4 (Y2H) [PMID 17145710]; GPR153 (IP) [PMID 17353931]; MYC (Y2H) [PMID 12660246, 17145710]; TTI1 [PMID 20427287]; TELO2 (IP) [PMID 18160036]; KAT2A (Y2H) [PMID 17145710]; SMNDC1 (Y2H) [PMID 17145710, 17353931]; ACTL6A (Y2H) [PMID 17145710]; KAT5 (Y2H) [PMID 17145710]; MRFAP1 (Y2H) [PMID 17145710]; ESRRA (Y2H) [PMID 16260778, 17145710]